Compound: Dibenzothiophene-5-oxide
KEGG compound C21149

## Properties
- Formula: C12H8OS
- Exact mass: 200.0296
- Mol weight: 200.26

## Reactions
- Dibenzothiophene + Reduced FMN + Oxygen <=> Dibenzothiophene-5-oxide + FMN + H2O (R11161, EC 1.14.14.21)
- Dibenzothiophene-5-oxide + Reduced FMN + Oxygen <=> Dibenzothiophene-5,5-dioxide + FMN + H2O (R11162, EC 1.14.14.21)

## Cross-references
- CAS: 1013-23-6
- PubChem: 313046629
- PDB-CCD: 83U[PDBj]
